Chylomicron assembly

Organism: Homo sapiens
Source: Reactome R-HSA-8963888; GO: chylomicron assembly (GO:0034378)

Chylomicrons transport triacylglycerol, phospholipid, and cholesterol derived from dietary lipid from the small intestine to other tissues of the body. Each chylomicron assembles around a single molecule of apolipoprotein B-48 (Phillips et al. 1997) which at the time the particle leaves the intestine and enters the lymphatic circulation is complexed with >200,000 molecules of triacylglycerol (TG), ~35,000 of phospholipid, ~11,000 of cholesterol ester, ~8,000 of free cholesterol, ~60 copies of apolipoprotein A-I, ~15 copies of apolipoprotein A-IV, and copies of apolipoprotein A-II (Bhattacharya and Redgrave 1981).
PMID: 7288288, 9215545

Parent pathway: Plasma lipoprotein assembly

Steps, following the curated links (steps without a link are placed after those that make their inputs):

1. ApoB-48 + 40 triacylglycerol + 60 phospholipid => ApoB-48:TG:PL complex
Reaction: apoB-48 + 60 PL + 40 TAGs => ApoB-48:TG:PL complex
Takes place in: endoplasmic reticulum membrane
Catalysed by: MTTP:PDI:lipid complex [endoplasmic reticulum lumen], lipid carrier activity (active unit: MTTP)
Phospholipid (PL) and triacylglycerol (TG) associate with the apo B-48 polypeptide as it is translated. This process is mediated by MTP (microsomal triacylglycerol transfer protein) in the form of a MTP:PDI (protein disulfide isomerase) heterodimer. MTP in vitro binds small amounts of PL and TG (annotated here as as one molecule of each) and efficiently transfers the bound lipid between membranes (Atzel and Wetterau 1994). In vivo, MTP:PDI directly interacts with apoB-48 polypeptide (Wu et al. 1996), and is thought to transfer lipid from the endoplasmic reticulum membrane to nascent apoB-48. While some of the molecular details of MTP function remain unclear, this function is clearly essential in vivo, as patients who lack MTP cannot produce chylomicrons (e.g., Wetterau et al. 1992; Narcisi et al. 1995).
Where:
  PL = phospholipid
  TAGs = triglyceride
  ApoB-48:TG:PL complex = complex of apoB-48, 60 PL, 40 TAGs
  MTTP:PDI:lipid complex = complex of MTTP, P4HB, PL, TAGs
PMID: 8626595, 7803401, 1439810, 8533758, 14732096
Next: step 2

2. ApoB-48:TG:PL complex + 100 triacylglycerols + ApoA-I + ApoA-IV => nascent chylomicron
Reaction: 3 CHEST + APOA1(25-267) + APOA2(24-100) + ApoB-48:TG:PL complex + 2 CHOL + 100 TAGs + APOA4 => nascent chylomicron
Takes place in: endoplasmic reticulum lumen
Positive regulators: MTTP:PDI:lipid complex
The second phase of chylomicron assembly takes place in the lumen of the endoplasmic reticulum. ApoB-48 continues to bind triacylglycerol, as well as cholesterol, cholesterol esters, and molecules of apolipoproteins A-I, A-II, and A-IV. The reaction is annotated here to involve small numbers of these molecules, but the true numbers in vivo are much greater - a nascent chylomicron entering the lymphatic circulation contains >200,000 molecules of triacylglycerol (TG), ~35,000 of phospholipid, ~11,000 of cholesterol ester, ~8,000 of free cholesterol, ~60 copies of apolipoprotein A-I, ~15 copies of apolipoprotein A-IV, and copies of apolipoprotein A-II (Bhattacharya and Redgrave 1981; Havel and Kane 2001).
The presence of MTP:PDI (microsomal triacylglycerol transfer protein:protein disulfide isomerase) is required for lipid addition both in vitro and in vivo, but its molecular role at this stage of chylomicron formation is unclear and may be indirect (Gordon et al. 1995; Hussain et al. 2003).
Where:
  CHEST = cholesteryl ester
  CHOL = cholesterol
  nascent chylomicron = complex of 3 CHEST, APOA1(25-267), APOA2(24-100), ApoB-48:TG:PL complex, 2 CHOL, 100 TAGs, APOA4
PMID: 7288288, 14732096, 12518019
Next: step 3

3. Exocytosis of nascent chylomicrons
Reaction: nascent chylomicron [endoplasmic reticulum lumen] => nascent chylomicron [extracellular region]
Positive regulators: SAR1B [cytosol]
While the export pathway for nascent chylomicrons has not been directly characterized in human cells, the requirement for SAR1B protein for normal chylomicron export in vivo (Jones et al. 2003) indicates that nascent chylomicrons are exported from the endoplasmic reticulum via the Golgi apparatus in COPII vesicles.
PMID: 12692552
Next: step 4

4. nascent chylomicron + spherical HDL:apoC-II:apoC-III:apoE =>spherical HDL + chylomicron
Reaction: spherical HDL:apoC-II:apoC-III:apoE + nascent chylomicron => spherical HDL + mature CM
Takes place in: extracellular region
Circulating nascent chylomicrons acquire copies of apolipoproteins C-II, C-III, and E from circulating spherical (mature) high-density lipoprotein particles, becoming mature chylomicrons (Havel et al. 1973; Bisgaier and Glickman 1983). Here, this interaction is annotated to involve the transfer of a single copy of each lipoprotein, but a mature chylomicron in fact contains approximately 25 copies of apolipoprotein E and 180 copies of C apolipoproteins (Bhattacharya and Redgrave 1981).
Where:
  spherical HDL:apoC-II:apoC-III:apoE = complex of APOC3, spherical HDL, apoE, APOC2
  spherical HDL = complex of 160 CHEST, 4 APOA1(25-267), 140 PL, 20 TAGs, 40 CHOL
  mature CM = complex of APOC3, 3 CHEST, apoE, APOA2(24-100), APOA1(25-267), APOC2, ApoB-48:TG:PL complex, APOA4, 100 TAGs, 2 CHOL
PMID: 6405679, 7288288, 4345202
Leads on, in another pathway, to: chylomicron => TG-depleted chylomicron + 50 long-chain fatty acids + 50 diacylglycerols (in Chylomicron remodeling)

5. Degradation of newly synthesized ApoB-48 (degradation)
Reaction: apoB-48 => (degraded)
Takes place in: endoplasmic reticulum lumen
Newly synthesized apoB-48 that is not complexed with lipid is rapidly degraded (Dixon et al. 1991). The mechanism and site of this degradation (within the endoplasmic reticulum or in cytosolic proteasomes) is unclear.
PMID: 1848237

Members (10): APOA1, APOA2, APOA4, APOB, APOC2, APOC3, APOE, MTTP, P4HB, SAR1B